A KEGG ortholog group

## Reactions catalysed
- N-Formylmaleamic acid + H2O <=> Maleamate + Formate (R09126)

## Pathways
- Nicotinate and nicotinamide metabolism (map00760)
- Metabolic pathways (map01100)
- Microbial metabolism in diverse environments (map01120)

## Modules
- Nicotinate degradation, nicotinate => fumarate (M00622)

## Functional classification
- Enzymes > 3. Hydrolases > 3.5  Acting on carbon-nitrogen bonds, other than peptide bonds > 3.5.1  In linear amides > 3.5.1.106  this ortholog

Name of this ortholog: N-formylmaleamate deformylase
KEGG ortholog K15357
Symbol: nicD
EC: 3.5.1.106

## Cross-references
- COG: COG0596

## References
- Jimenez JI et al. Deciphering the genetic determinants for aerobic nicotinic acid degradation: the nic cluster from Pseudomonas putida KT2440. Proc Natl Acad Sci U S A 105:11329-34 (2008) doi:10.1073/pnas.0802273105
